Organisms with evidence: Campylobacter jejuni, Streptomyces coelicolor A3(2), Acidothermus cellulolyticus 11B, Thermus thermophilus HB8, Chlamydia trachomatis, Helicobacter pylori 26695, Helicobacter pylori, Halalkalibacterium halodurans C-125, Micrococcus luteus, Saccharomyces cerevisiae
Source: MetaCyc
The source copy stores no step order; order and directions below are inferred from shared metabolites.

Reaction steps:
1. chorismate => 3-[(1-carboxyvinyl)oxy]benzoate + H2O (EC 4.2.1.151)
   enzyme: chorismate dehydratase [Campylobacter jejuni], encoded by mqnA2 (Q0P8X2)
   enzyme: chorismate dehydratase [Streptomyces coelicolor], encoded by mqnA (SCO4506)
   enzyme: chorismate dehydratase [Acidothermus cellulolyticus 11B], encoded by mqnA2 (A0LRH5)
2. S-adenosyl-L-methionine + 3-[(1-carboxyvinyl)oxy]benzoate + H2O => 6-amino-6-deoxyfutalosine + L-methionine + hydrogencarbonate + H+ (EC 2.5.1.120)
   enzyme: aminodeoxyfutalosine synthase [Thermus thermophilus], encoded by mqnE (TTHA0804); cofactors: a [4Fe-4S] iron-sulfur cluster
3. 6-amino-6-deoxyfutalosine + H2O => dehypoxanthine futalosine + adenine (EC 3.2.2.30)
   enzyme: aminodeoxyfutalosine nucleosidase [Chlamydia trachomatis], encoded by CT_263 (O84265)
   enzyme: 6-amino-6-deoxyfutalosine nucleosidase [Helicobacter pylori], encoded by mqnB (HP_0089)
   enzyme: aminodeoxyfutalosine nucleosidase [Campylobacter jejuni], encoded by pfs (Cj0117)
4. S-adenosyl-L-methionine + dehypoxanthine futalosine => cyclic dehypoxanthine futalosine + L-methionine + 5'-deoxyadenosine + H+ (EC 1.21.98.1)
   enzyme: dehypoxanthinylfutalosine cyclase [Campylobacter jejuni], encoded by mqnC (Q0PB51)
   enzyme: dehypoxanthinylfutalosine cyclase [Streptomyces coelicolor], encoded by mqnC (SCO4550); cofactors: a [4Fe-4S] iron-sulfur cluster
   enzyme: dehypoxanthinylfutalosine cyclase [Helicobacter pylori], encoded by mqnC (O25370)
   enzyme: dehypoxanthinylfutalosine cyclase [Bacillus halodurans], encoded by mqnC (BH3143); cofactors: a [4Fe-4S] iron-sulfur cluster
   enzyme: dehypoxanthinylfutalosine cyclase [Acidothermus cellulolyticus 11B], encoded by mqnC (A0LRH7)
5. cyclic dehypoxanthine futalosine => 1,4-dihydroxy-6-naphthoate + dihydroxyacetone (EC 4.1.99.M7)
   enzyme: 1,4-dihydroxy-6-naphthoate synthase [Streptomyces coelicolor], encoded by mqnD (SCO4326)
   enzyme: 1,4-dihydroxy-6-naphthoate synthase [Helicobacter pylori], encoded by mqnD (O24963)
6. (2E,6E)-farnesyl diphosphate + 3 isopentenyl diphosphate => all-trans-hexaprenyl diphosphate + 3 diphosphate (EC 2.5.1.83)
   enzyme: hexaprenyl diphosphate synthase [Micrococcus luteus], encoded by hexs-a (O66127) + hexs-b (O66129)
   enzyme: hexaprenyl-diphosphate synthase [Campylobacter jejuni], encoded by Cj0541 (Q0PAX5)
   enzyme: hexaprenyl diphosphate synthase [Saccharomyces cerevisiae], encoded by COQ1 (YBR003W); located in mitochondrial inner membrane
7. all-trans-hexaprenyl diphosphate + 1,4-dihydroxy-6-naphthoate => 6-carboxydemethylmenaquinol-6 + diphosphate (EC 2.5.1.M27)
   enzyme: 1,4-dihydroxy-6-naphthoate prenyltransferase, gene not recorded
   follows step 5
8. 6-carboxydemethylmenaquinol-6 + H+ => demethylmenaquinol-6 + CO2 (EC 4.1.1.M24)
   enzyme: 6-carboxy-2-demethylmenaquinol decarboxylase, gene not recorded

Genes (12): mqnA2, mqnA, mqnE, CT_263, mqnB, pfs, mqnC, mqnD, hexs-a, hexs-b, Cj0541, COQ1

Pathway name: superpathway of demethylmenaquinol-6 biosynthesis II

Identifier: PWY-7373
Synonyms: superpathway of demethylmenaquinone-6 biosynthesis II
Pathway class: Demethylmenaquinol-6 Biosynthesis
Sub-pathways: 1,4-dihydroxy-6-naphthoate biosynthesis II; demethylmenaquinol-6 biosynthesis II
Expected taxonomic range: Bacteria
Key reactions: aminodeoxyfutalosine nucleosidase
